C1b-C8x:*-*:C2c+C5a-C8y+C8y; C5a-C8y:*-*:C1b+C6a+O5a-C8x+C8y+O1a; C6a-C8y:O6a+*-*+C8y:C2b+O6a-C8x+O1a; C6a-C8y:O6a+*-*+C8y:C5a+O6a-C8y+O1a
KEGG reaction class RC02567 (atom-type changes at the reaction centre, the different atoms and the matched atoms)

[Substrate-product pairs]
Gallate / (1E)-4-Oxobut-1-ene-1,2,4-tricarboxylate

[Reactions]
Gallate + Oxygen <=> (1E)-4-Oxobut-1-ene-1,2,4-tricarboxylate (R09565)

[Pathways]
Aminobenzoate degradation (rn00627)
Microbial metabolism in diverse environments (rn01120)

[Orthologs]
gallate dioxygenase [EC:1.13.11.57] (K04099)
protocatechuate 4,5-dioxygenase, alpha chain [EC:1.13.11.8] (K04100)
protocatechuate 4,5-dioxygenase, beta chain [EC:1.13.11.8] (K04101)
